Organism: Homo sapiens
Source: HPA subcellular, location

Members (189):
1. AAAS, ACADS, AGBL2, AK8, AKT1, ALMS1, ARL13B, ARMS2, ART3, ATP2A2, ATP5F1A, ATP5PF, ATP6V0A2, B9D1, BAD, BEST2, BOLL, BRAF, BSG, C16orf78, CAMK2A, CAMK2B, CAMK2D, CAMK2G, CAPN11, CATSPER2, CATSPERE, CBL, CBY2, CCDC34, CCDC66, CCT8, CDK20, CEP350, CFAP119, CFAP251, CFAP276, CFAP45, CFAP70, CFAP96, CFAP99, CIMAP1A, CIMIP2A, CNGA3, CSNK1D, CTXN3, CXorf66, DAW1, DBNDD1, DCDC2C
2. DCTN2, DDB1, DIABLO, DNAH17, DNAH2, DNAH9, DNAI1, DNAJB13, DNAJC5, DNAL1, DNALI1, DRC3, DYDC1, DYNC1I2, DYNC1LI2, EFHC1, EGFR, FLAD1, FSCB, GAS8, GLG1, GNAT1, GPIHBP1, H1-7, HAUS1, HPRT1, HSPA5, HUWE1, IFT20, IFT22, IFT25, IFT43, IFT88, IMMP2L, IMPG1, IPO8, IQCD, IQUB, ITGB6, ITPR2, KCTD16, KIF11, KIF14, KIF1B, KIF2B, KIF5B, KRT31, KRT33A, KRT33B, KRT34
3. LANCL1, LCA5L, LDHC, LNPK, LRPPRC, LYZL4, MAK, MAP2K2, MAPT, MARS1, MDM2, MLF1, MNS1, MOK, MT-CO1, NBPF1, NBPF10, NBPF11, NBPF12, NBPF14, NBPF15, NBPF19, NBPF20, NBPF26, NBPF8, NBPF9, NDRG1, NDUFA11, NDUFA6, NDUFA8, NSF, NUBP1, ODAD2, ODAD4, OFD1, PACRG, PGK1, PGK2, PIK3R3, PPP1CA, PPP4R1, PRKCZ, PROM2, PSD3, PSMA6, RAB11FIP5, RBM5, RGS9BP, RIBC2, RNPEP
4. ROPN1L, RP2, RPGR, RSPH9, SAXO1, SAXO4, SAXO5, SLC8A3, SPACA7, SPACA9, SPAG6, SPAG8, SPMIP9, SRPK2, SUGT1, TEKT3, TEKT4, TSSK1B, TTC21B, TTLL6, TTLL9, TUBB, TUBB1, TUBB2A, TUBB2B, TUBB3, TUBB4A, TUBB4B, TUBB6, TUBB8, TUBB8B, UNC119B, USH2A, VARS1, VCAN, VPS37A, VPS50, WBP11, WDR11

Category: End piece